EC 2.1.1.303: 2,7-dihydroxy-5-methyl-1-naphthoate 7-O-methyltransferase (BRENDA)
Synonyms: NcsB1

Cooke, H.A.; Guenther, E.L.; Luo, Y.; Shen, B.; Bruner, S.D. Molecular basis of substrate promiscuity for the SAM-dependent O-methyltransferase NcsB1, involved in the biosynthesis of the enediyne antitumor antibiotic neocarzinostatin (2009), Biochemistry, 48, 9590-9598.
Organisms: Streptomyces carzinostaticus
Protein: ncsB1 (Q84HC8)
Natural substrates and products: S-adenosyl-L-methionine + 2,7-dihydroxy-5-methyl-1-naphthoate -> S-adenosyl-L-homocysteine + 2-hydroxy-7-methoxy-5-methyl-1-naphthoate (the enzyme is involved in the biosynthesis of the enediyne antitumor antibiotic neocarzinostatin)
Substrates and products: S-adenosyl-L-methionine + 2,7-dihydroxy-5-methyl-1-naphthoate -> S-adenosyl-L-homocysteine + 2-hydroxy-7-methoxy-5-methyl-1-naphthoate
KM: 0.206 mM for 2,7-dihydroxy-5-methyl-1-naphthoate (pH 7.5, 25°C, wild-type enzyme); 0.319 mM for 2,7-dihydroxy-5-methyl-1-naphthoate (pH 7.5, 25°C, mutant enzyme R11K); 0.4 mM for 2,7-dihydroxy-5-methyl-1-naphthoate (pH 7.5, 25°C, mutant enzyme R11W); 0.419 mM for 2,7-dihydroxy-5-methyl-1-naphthoate (pH 7.5, 25°C, mutant enzyme R11A); 0.649 mM for 2,7-dihydroxy-5-methyl-1-naphthoate (pH 7.5, 25°C, mutant enzyme Y293I)
kcat: 0.01 s-1 for 2,7-dihydroxy-5-methyl-1-naphthoate (pH 7.5, 25°C, mutant enzyme R11W); 0.0115 s-1 for 2,7-dihydroxy-5-methyl-1-naphthoate (pH 7.5, 25°C, wild-type enzyme); 0.013 s-1 for 2,7-dihydroxy-5-methyl-1-naphthoate (pH 7.5, 25°C, mutant enzyme Y293I); 0.02 s-1 for 2,7-dihydroxy-5-methyl-1-naphthoate (pH 7.5, 25°C, mutant enzyme R11A); 0.02 s-1 for 2,7-dihydroxy-5-methyl-1-naphthoate (pH 7.5, 25°C, mutant enzyme R11K)
kcat/KM: 0.02 mM-1 s-1 for 2,7-dihydroxy-5-methyl-1-naphthoate (pH 7.5, 25°C, mutant enzyme Y293I); 0.025 mM-1 s-1 for 2,7-dihydroxy-5-methyl-1-naphthoate (pH 7.5, 25°C, mutant enzyme R11W); 0.048 mM-1 s-1 for 2,7-dihydroxy-5-methyl-1-naphthoate (pH 7.5, 25°C, mutant enzyme R11A); 0.06 mM-1 s-1 for 2,7-dihydroxy-5-methyl-1-naphthoate (pH 7.5, 25°C, wild-type enzyme); 0.063 mM-1 s-1 for 2,7-dihydroxy-5-methyl-1-naphthoate (pH 7.5, 25°C, mutant enzyme TR11K)
Function: physiological function (the enzyme is involved in the biosynthesis of the enediyne antitumor antibiotic neocarzinostatin)
Variants: R11A (kcat/Km is 88% of the wild-type value); R11K (kcat/Km is 110% of the wild-type value); R11W (kcat/Km is 45% of the wild-type value); Y293I (kcat/Km is 35% of the wild-type value)
pH optimum: 7.5 (assay at)
Temperature optimum: 25 °C (assay at)
Crystal structure: the enzyme is crystallized with a substituted naphthoic acid and/or S-adenosyl-L-methionine/S-adenosyl-L-homocysteine by the hanging drop vapor diffusion method
Cloning: the enzyme is overproduced as an N-terminal His6-tagged fusion protein using expression plasmid pBS5039 in Escherichia coli BL21(DE3)
Names used: NcsB1

Luo, Y.; Lin, S.; Zhang, J.; Cooke, H.A.; Bruner. S.D.; Shen, B. Regiospecific O-methylation of naphthoic acids catalyzed by NcsB1, an O-methyltransferase involved in the biosynthesis of the enediyne antitumor antibiotic neocarzinostatin (2008), J. Biol. Chem., 283, 14694-14702.
Organisms: Streptomyces carzinostaticus
Protein: ncsB1 (Q84HC8)
Natural substrates and products: S-adenosyl-L-methionine + 2,7-dihydroxy-5-methyl-1-naphthoate -> S-adenosyl-L-homocysteine + 2-hydroxy-7-methoxy-5-methyl-1-naphthoate (the enzyme is involved in the biosynthesis of the enediyne antitumor antibiotic neocarzinostatin)
Substrates and products: NcsB1 also recognizes other dihydroxynaphthoic acids as substrates and catalyzes regiospecific O-methylation. The carboxylate and its ortho-hydroxy groups of the substrate appear to be crucial for NcsB1 substrate recognition and binding, and O-methylation takes place only at the free hydroxy group of these dihydroxynaphthoic acids; S-adenosyl-L-methionine + 1,4-dihydroxy-2-naphthoic acid -> S-adenosyl-L-homocysteine + 1-hydroxy-4-methoxy-2-naphthoate (kcat/KM is 10% compared to the wild-type value); S-adenosyl-L-methionine + 2,7-dihydroxy-5-methyl-1-naphthoate -> S-adenosyl-L-homocysteine + 2-hydroxy-7-methoxy-5-methyl-1-naphthoate; S-adenosyl-L-methionine + 3,5-dihydroxy-2-naphthoate -> S-adenosyl-L-homocysteine + 3-hydroxy-5-methoxy-2-naphthoate (kcat/KM is 23% compared to the wild-type value); S-adenosyl-L-methionine + 3,7-dihydroxy-2-naphthoate -> S-adenosyl-L-homocysteine + 3-hydroxy-7-methoxy-2-naphthoate (kcat/KM is 14% compared to the wild-type value)
Metals and ions: Ca2+ (increases activity); Mn2+ (increases activity)
Activators (+): EDTA (activates)
Inhibitors (-): Cu2+ (complete loss of activity); Mg2+; Zn2+
KM: 0.024 mM for 1,4-dihydroxy-2-naphthoic acid (pH 6.0, 25°C); 0.066 mM for 3,7-dihydroxy-2-naphthoate (pH 6.0, 25°C); 0.206 mM for 2,7-dihydroxy-5-methyl-1-naphthoate (pH 6.0, 25°C); 0.352 mM for 3,5-dihydroxy-2-naphthoate (pH 6.0, 25°C)
kcat: 0.000133 s-1 for 1,4-dihydroxy-2-naphthoic acid (pH 6.0, 25°C); 0.0004 s-1 for 3,7-dihydroxy-2-naphthoate (pH 6.0, 25°C); 0.0045 s-1 for 3,5-dihydroxy-2-naphthoate (pH 6.0, 25°C); 0.0115 s-1 for 2,7-dihydroxy-5-methyl-1-naphthoate (pH 6.0, 25°C)
kcat/KM: 0.0055 mM-1 s-1 for 1,4-dihydroxy-2-naphthoic acid (pH 6.0, 25°C); 0.0061 mM-1 s-1 for 3,7-dihydroxy-2-naphthoate (pH 6.0, 25°C); 0.013 mM-1 s-1 for 3,5-dihydroxy-2-naphthoate (pH 6.0, 25°C); 0.06 mM-1 s-1 for 2,7-dihydroxy-5-methyl-1-naphthoate (pH 6.0, 25°C)
Function: physiological function (the enzyme is involved in the biosynthesis of the enediyne antitumor antibiotic neocarzinostatin)
Subunits: x * 39500, SDS-PAGE
Molecular weight: 39500 Da (x * 39500, SDS-PAGE)
pH optimum: 6
pH range: 6-8 (pH 6.0: optimum, pH 8.0: about 50% of maximal activity, no activity below pH 5.5)
Temperature optimum: 25 °C (assay at)
Cloning: NcsB1 is overproduced as an N-terminal His6-tagged fusion protein in Escherichia coli BL21(DE3)
Names used: NcsB1